Organism: Lacticaseibacillus casei (strain BL23) (Lactobacillus casei)

Member: Fructose-1,6-bisphosphatase class 3, gene fbp (LCABL_22100), UniProt B3W9A8, EC 3.1.3.11
  beta-D-fructose 1,6-bisphosphate + H2O = beta-D-fructose 6-phosphate + phosphate [RHEA:11064]
  Cofactors: Mn(2+)
  Evidence for the pathway: by sequence model
Member: Glucose-6-phosphate isomerase, gene pgi (LCABL_12870), UniProt B3WDC0, EC 5.3.1.9
  alpha-D-glucose 6-phosphate = beta-D-fructose 6-phosphate [RHEA:11816]
  Location: Cytoplasm
  Function: Catalyzes the reversible isomerization of glucose-6-phosphate to fructose-6-phosphate.
  Evidence for the pathway: by sequence model
Member: Triosephosphate isomerase, gene tpiA (LCABL_11320), UniProt B3WCW6, EC 5.3.1.1
  D-glyceraldehyde 3-phosphate = dihydroxyacetone phosphate [RHEA:18585]
  Location: Cytoplasm
  Evidence for the pathway: by sequence model

Pathway: gluconeogenesis (carbohydrate biosynthesis) in Lacticaseibacillus casei (strain BL23) (Lactobacillus casei).
